Undecaprenyl phosphate-alpha-4-amino-4-deoxy-L-arabinose arabinosyl transferase (arnT, PA3556); also called 4-amino-4-deoxy-L-arabinose lipid A transferase, Polymyxin resistance protein pmrK, Undecaprenyl phosphate-alpha-L-Ara4N transferase

Organism: Pseudomonas aeruginosa PAO1
Location: Cell inner membrane; Multi-pass membrane protein
General function: Involved in transferase activity, transferring pentosyl groups
Specific function: Catalyzes the transfer of the L-Ara4N moiety of the glycolipid undecaprenyl phosphate-alpha-L-Ara4N to lipid A. The modified arabinose is attached to lipid A and is required for resistance to polymyxin and cationic antimicrobial peptides

Pathways
Cationic antimicrobial peptide (CAMP) resistance (pae01503)

Reactions
Undecaprenyl phosphate alpha-L-Ara4N + Di[3-deoxy-D-manno-octulosonyl]-lipid IV(A) <=> alpha-Kdo-(2->4)-alpha-Kdo-(2->6)-[4-P-L-Ara4N]-lipid IVA + Di-trans,poly-cis-undecaprenyl phosphate
KDO2-Lipid A + 4-amino-4-deoxy-α-L-arabinopyranosyl ditrans,octacis-undecaprenyl phosphate => L-Ara4N-modified KDO2-Lipid A + Di-trans,poly-cis-undecaprenyl phosphate

Metabolites
(KDO)2-lipid A; 2,3,2'3'-Tetrakis(3-hydroxytetradecanoyl)-D-glucosaminyl-1,6-beta-D-glucosamine 1,4'-bisphosphate; 2,3,2'3'-Tetrakis(beta-hydroxymyristoyl)-D-glucosaminyl-1,6-beta-D-glucosamine 1,4'-bisphosphate; 4-Amino-4-deoxy-alpha-L-arabinopyranosyl di-trans,octa-cis-undecaprenyl phosphate; 4-Amino-4-deoxy-L-arabinose; 4-Amino-4-deoxy-L-arabinose modified core oligosaccharide lipid A; Di-trans,poly-cis-undecaprenyl phosphate; KDO(2)-lipid IV(A); KDO2-Lipid A; L-Ara4N-modified KDO2-Lipid A; lipid II(A); Lipid IIA; Undecaprenyl phosphate; undecaprenyl phosphate-4-amino-4-deoxy-L-arabinose

Gene Ontology
Component: cell part; membrane
Function: catalytic activity; mannosyltransferase activity; transferase activity; transferase activity, transferring glycosyl groups; transferase activity, transferring hexosyl groups
Process: macromolecule metabolic process; macromolecule modification; metabolic process; protein amino acid glycosylation; protein amino acid O-linked glycosylation; protein modification process